EC 3.4.22.28: picornain 3C (BRENDA) (part 2 of 7)
Reaction: Selective cleavage of Gln-/-Gly bond in the poliovirus polyprotein. In other picornavirus reactions Glu may be substituted for Gln, and Ser or Thr for Gly

Davis, G.J.; Wang, Q.M.; Cox, G.A.; Johnson, R.B.; Wakulchik, M.; Dotson, C.A.; Villarreal, E.C. Expression and purification of recombinant rhinovirus 14 3CD proteinase and its comparison to the 3C proteinase (1997), Arch. Biochem. Biophys., 346, 125-130.
Organisms: enterovirus
Protein: human rhinovirus 14
Substrates and products: DRRETLFQ-4-nitroanilide + H2O -> DRRETLFG + 4-nitroaniline; DSLETLFQ-4-nitroanilide + H2O -> DSLETLFG + 4-nitroaniline; DSLEVLFQ-4-nitroanilide + H2O -> DSLEVLFG + 4-nitroaniline; DSRETLFQ-4-nitroanilide + H2O -> DSRETLFG + 4-nitroaniline; EALFQ-4-nitroanilide + H2O -> EALFG + 4-nitroaniline; ETLFQ-4-nitroanilide + H2O -> ETLFG + 4-nitroaniline; EVLFQ-4-nitroanilide + H2O -> EVLFG + 4-nitroaniline; TLFQ-4-nitroanilide + H2O -> TLFG + 4-nitroaniline
Inhibitors (-): acetyl-Leu-Ala-Ala N,N-dimethylglutamine fluoroketone (irreversible inactivator); LY338387 (0.00022 mM, 19% inhibition); LY355455 (0.00031 mM, 72% inhibition); LY362270 (0.01 mM, 43% inhibition)

Morris, T.S.; Frormann, S.; Shechosky, S.; Lowe, C.; Lall, M.S.; Gauss-Muller, V.; Purcell, R.H.; Emerson, S.U.; Vederas, J.C.; Malcolm, B.A. In vitro and ex vivo inhibition of hepatitis A virus 3C proteinase by a peptidyl monofluoromethyl ketone (1997), Bioorg. Med. Chem., 5, 797-807.
Organisms: Hepatovirus A
Natural substrates and products: hepatitis A virus polyprotein + H2O -> ? (the enzyme is responsible for the processing of the viral polyprotein)

Huang, Y.; Malcolm, B.A.; Vederas, J.C. Synthesis and testing of azaglutamine derivatives as inhibitors of hepatitis A virus (HAV) 3C proteinase (1999), Bioorg. Med. Chem., 7, 607-619.
Organisms: coxsackievirus, Hepatovirus A
Natural substrates and products: hepatitis A virus polyprotein + H2O -> ? (the enzyme is essential for cleavage of the initially synthesized viral polyprotein precursor to mature fragents and is therefore required for viral replication in vivo) [Hepatovirus A]
Inhibitors (-): (3S)-[N3-(acetyl-L-leucyl-L-alanyl)-N1-[3'-(N,N-dimethylamino)-3'-oxopropyl]-N1-(methylsulfonyl)]-1,3-diaminobutan-2-one (weak competitive) [Hepatovirus A]; (3S)-[N3-(acetyl-L-leucyl-L-alanyl)-N1-[3'-(N,N-dimethylamino)-3'-oxopropyl]-N1-(p-methylphenylsulfonyl)]-1,3-diaminobutan-2-one (weak competitive) [Hepatovirus A]; (3S)-[N3-(benzyloxycarbonyl)-N1-[3'-(N,N-dimethylamino)-3'-oxoprolyl]-N1-(methylsulfonyl)]-1,3-diaminobutan-2-one (weak competitive) [Hepatovirus A]; (3S)-[N3-(benzyloxycarbonyl)-N1-[3'-(N,N-dimethylamino)-3'-oxopropyl]-N1-(p-methylphenylsulfonyl)]-1,3-diaminobutan-2-one (weak competitive, IC50: 0.075 mM) [Hepatovirus A]; 3-[N1-(acetyl-L-leucyl-L-alanyl-L-alanyl)-N2-(o-nitrophenyl-sulfenyl)hydrazino]-N,N-(dimethyl)propanamide (IC50: 0.1 mM, time-dependent inactivation of the enzyme due to disulfide bond formation with the active site cysteine thiol) [Hepatovirus A]; 3-[N1-(bromoacetyl)-N2-(acetyl-L-leucyl-L-alanyl-L-alanyl)hydrazino]-N,N-(dimethyl)propanamide (time-dependent irreversible inactivator) [Hepatovirus A]; 3-[N1-(chloroacetyl)-N2-(acetyl-L-leucyl-L-alanyl-L-alanyl)hydrazino]1-N,N-(dimethyl)propanamide (time-dependent irreversible inactivator) [Hepatovirus A]
IC50: 0.075 mM for (3S)-[N3-(benzyloxycarbonyl)-N1-[3'-(N,N-dimethylamino)-3'-oxopropyl]-N1-(p-methylphenylsulfonyl)]-1,3-diaminobutan-2-one (weak competitive, IC50: 0.075 mM) [Hepatovirus A]; 0.1 mM for 3-[N1-(acetyl-L-leucyl-L-alanyl-L-alanyl)-N2-(o-nitrophenyl-sulfenyl)hydrazino]-N,N-(dimethyl)propanamide (IC50: 0.1 mM, time-dependent inactivation of the enzyme due to disulfide bond formation with the active site cysteine thiol) [Hepatovirus A]

Matthews, D.A.; Dragovich, P.S.; Webber, S.E.; Fuhrman, S.A.; Patick, A.K.; Zalman, L.S.; Hendrickson, T.F.; Love, R.A.; Prins, T.J.; Marakovits, J.T.; Zhou, R.; Tikhe, J.; Ford, C.E.; Meador, J.W.; Ferre, R.A.; Brown, E.L.; Binford, S.L.; Brothers, M.A.; DeLisle, D.M.; Worland, S.T. Structure-assisted design of mechanism-based irreversible inhibitors of human rhinovirus 3C protease with potent antiviral activity against multiple rhinovirus serotypes (1999), Proc. Natl. Acad. Sci. USA, 96, 11000-11007.
Organisms: enterovirus
Protein: human rhinovirus
Natural substrates and products: picornavirus polyprotein + H2O -> hydrolyzed picornavirus polyprotein (most maturation cleavages within the precursor polyprotein are mediated by the enzyme)
Inhibitors (-): AG7088 (inhibitor with potent antiviral activity against multiple human rhinovirus serotypes, highly specific for picornavirus 3C proteases having negligible inhibitory activity against a panel of mammalian cysteine proteases, including cathepsin B, elastase, chymotrypsin, trypsin and calpain)
Crystal structure: crystal structure of AG7088 bound to serotype 2 rhinovirus 3C protease, hanging-drop vapor diffusion method

Johnson, T.O.; Hua, Y.; Luu, H.T.; Brown, E.L.; Chan, F.; Chu, S.S.; Dragovich, P.S.; Eastman, B.W.; Ferre, R.A.; Fuhrman, S.A.; Hendrickson, T.F.; Maldonado, F.C.; Matthews, D.A.; Meador, J.W., 3rd; Patick, A.K.; Reich, S.H.; Skalitzky, D.J.; Worland, S.T.; Yang, M.; Zalman, L.S. Structure-based design of a parallel synthetic array directed toward the discovery of irreversible inhibitors of human rhinovirus 3C protease (2002), J. Med. Chem., 45, 2016-2023.
Organisms: enterovirus
Protein: human rhinovirus 14
Inhibitors (-): 4S-(3-benzo[1,3]dioxol-5-yl-acryloylamino)-5-(2-oxopyrrolidin-3S-yl)pent-2-enoic acid ethyl ester; 4S-[(2H-chromene-3-carbonyl)amino]-5-(2-oxopyrrolidin-3S-yl)pent-2-enoic acid ethyl ester; 4S-[(2methyl-5-phenylfuran-3-carbonyl)amino]-5-(2-oxopyrrolidin-3S-yl)pent-2-enoic acid ethyl ester; 4S-[(6-bromo-2H-chromene-3-carbonyl)amino]-5-(2-oxopyrrolidin-3S-yl)pent-2-enoic acid ethyl ester; 4S-[(6-chloro-2H-chromene-3-carbonyl)amino]-5-(2-oxopyrrolidin-3S-yl)pent-2-enoic acid ethyl ester; 4S-[(6-methyl-naphthalene-2-carbonyl)amino]-5-(2-oxopyrrolidin-3S-yl)pent-2-enoic acid ethyl ester; 4S-[(7-bromonaphthalene-2-carbonyl)amino]-5-(2-oxopyrrolidin-3S-yl)-pent-2-enoic acid ethyl ester; 4S-[(naphthalene-2-carbonyl)amino]-5-(2-oxopyrrolidin-3S-yl)pent-2-enoic acid; 4S-[3-(2,5-dibromophenyl)acryloylamino]-5-(2-oxopyrolidin-3S-yl)pent-2-enoic acid ethyl ester; 4S-[3-(3-bromo-4-fluorophenyl)acryloylamino]-5-(2-oxopyrrolidin-3S-yl)pent-2-enoic acid ethyl ester; 4S-[3-(3-bromo-4-methyl-phenyl)-acryloylamino]-5-(2-oxopyrrolidin-3S-yl)pent-2-enoic acid ethyl ester; 4S-[3-(3-bromophenyl)acryloylamino]-5-(2-oxopyrrolidin-3S-yl)pent-2-enoic acid ethyl ester; 4S-[3-(6'-bromo-benzo[1,3]dioxol-5-yl)acryloylamino]-5-(2-oxopyrrolidin-3S-yl)pent-2-enoic acid
Crystal structure: crystal structure of inhibitors covalently bound to the enzyme, hanging drop vapor diffusion method

Zalman, L.S.; Brothers, M.A.; Dragovich, P.S.; Zhou, R.; Prins, T.J.; Worland, S.T.; Patick, A.K. Inhibition of human rhinovirus-induced cytokine production by AG7088, a human rhinovirus 3C protease inhibitor (2000), Antimicrob. Agents Chemother., 44, 1236-1241.
Organisms: enterovirus
Inhibitors (-): AG7088 irreversible inhibitor, inhibits virus replication as well as cytokine production in a human bronchial epithelial cell line, BEAS-2B

Patick, A.K.; Binford, S.L.; Brothers, M.A.; Jackson, R.L.; Ford, C.E.; Diem, M.D.; Maldonado, F.; Dragovich, P.S.; Zhou, R.; Prins, T.J.; Fuhrman, S.A.; Meador, J.W.; Zalman, L.S.; Matthews, D.A.; Worland, S.T. In vitro antiviral activity of AG7088, a potent inhibitor of human rhinovirus 3C protease (1999), Antimicrob. Agents Chemother., 43, 2444-2450.
Organisms: enterovirus
Inhibitors (-): AG7088 potent irreversible inhibitor, in vitro activity against a variety of different HRV serotypes as well as related picornaviruses in different cell-based systems

Sarkany, Z.; Polgar, L. The unusual catalytic triad of poliovirus protease 3C (2003), Biochemistry, 42, 516-522.
Organisms: Enterovirus C
Substrates and products: 2-aminobenzoic acid-Glu-Ala-Leu-Phe-Gln-Gly-Pro-Phe(NO2)-Ala + H2O -> ?; 2-aminobenzoic acid-Phe-Thr-Gln-Ser-Glu-Gly-Glu-Phe(NO2)-Ala + H2O -> ? (poor substrate)
Variants: M27G (indistinguishable from wild type enzyme); M27G/C147S (430fold reduction in specificity rate constant, the bell-shaped curve for the modified enzyme is shifted towards the alkaline pH values by 0.45 units on the acidic side and by 0.9 units on the alkaline side. The reduced activity of the enzyme is primarily due to the less ordered ground state of ist reaction)
Thermal stability: 47 °C (pH 8.0, melting point of mutant enzyme M27G/C147S is 46.5, for mutant enzyme M37G it is 46.7°C); 48 °C (pH 8.5, melting point of mutant enzyme M27G/C147S is 47.7°C, for mutant enzyme M27G it is 48.1°C); 50 °C (pH 9.5, melting point of mutant enzyme M27G/C147S and M27G is 50.4, for mutant enzyme M27G it is 50.0°C)

Lall, M.S.; Ramtohul, Y.K.; James, M.N.; Vederas, J.C. Serine and threonine beta-lactones: a new class of hepatitis A virus 3C cysteine proteinase inhibitors (2002), J. Org. Chem., 67, 1536-1547.
Organisms: Hepatovirus A
Natural substrates and products: picornavirus polyprotein + H2O -> hydrolyzed picornavirus polyprotein (the enzyme is essential for viral replication and infectivity)
Inhibitors (-): N-(benzyloxycarbonyl)-D-serine-beta-lactone (competitive reversible inhibitor); N-(benzyloxycarbonyl)-L-serine-beta-lactone (irreversible, inactivation of the enzyme occurs by nucleophilic attack of the cysteine thiol Cys172 at the beta-position of the oxetanione ring); N-(methylsulfonyl)-L-serine-beta-lactone (weak time-dependent inhibition); N-(phenethylsulfonyl)-D-serine-beta-lactone (irreversible); N-(phenethylsulfonyl)-L-serine-beta-lactone (reversible); N-(trans-beta-styrenesulfonyl)-D-serine-beta-lactone (reversible); N-(trans-beta-styrenesulfonyl)-L-serine-beta-lactone (reversible)
Ki: 0.0015 mM for N-(benzyloxycarbonyl)-D-serine-beta-lactone (pH 7.5, 25°C); 0.184 mM for N-(benzyloxycarbonyl)-L-serine-beta-lactone (pH 7.5, 25°C)
Application: medicine (the enzyme is essential for viral replication and infectivity and represents a target for the development of antiviral drugs)

Webber, S.E.; Okano, K.; Little, T.L.; Reich, S.H.; Xin, Y.; Fuhrman, S.A.; Matthews, D.A.; Love, R.A.; Hendrickson, T.F.; Patick, A.K.; Meador, J.W., 3rd; Ferre, R.A.; Brown, E.L.; Ford, C.E.; Binford, S.L.; Worland, S.T. Tripeptide aldehyde inhibitors of human rhinovirus 3C protease: design, synthesis, biological evaluation, and cocrystal structure solution of P1 glutamine isosteric replacements (1998), J. Med. Chem., 41, 2786-2805.
Organisms: enterovirus
Protein: human rhinovirus
Inhibitors (-): benzyloxycarbonyl-Leu-Phe-(glutaminol); benzyloxycarbonyl-Leu-Phe-L-(cyanomethyl-alaninal); benzyloxycarbonyl-Leu-Phe-L-(N,N-dimethyl-glutaminyl); benzyloxycarbonyl-Leu-Phe-L-(N-acetylamino-alaninal); benzyloxycarbonyl-Leu-Phe-L-(N-benzoylamino-alaninal); benzyloxycarbonyl-Leu-Phe-L-(N-butyloxycarbonylamino-alaninal); benzyloxycarbonyl-Leu-Phe-L-(N-carbomethoxyamino-alaninal); benzyloxycarbonyl-Leu-Phe-L-(N-formylamino-alaninal); benzyloxycarbonyl-Leu-Phe-L-(N-isobutyrylamino-alaninal); benzyloxycarbonyl-Leu-Phe-L-(N-propinylamino-alaninal); benzyloxycarbonyl-Leu-Phe-L-glutaminal-hemiaminal; benzyloxycarbonyl-Leu-Phe-L-[(N-trifluoroacetyl)amino-alaninal]; benzyloxycarbonyl-Leu-Phe-L-[methional sulfoxide]; benzyloxycarbonyl-Leu-Phe-L-[N-(2-pyrrolidinone)-alaninal]; benzyloxycarbonyl-Leu-Phe-L-[N-(isoxazole-5-carbonyl)aminoalaninal]; benzyloxycarbonyl-Leu-Phe-L-[N-(N,N-dimethylcarbamoyl)amino-alaninal]; benzyloxycarbonyl-Leu-Phe-[(N-methylsulfonyl)amino-alaninal]; benzyloxycarbonyl-Leu-Phe-[N-(Me)Ac-amino-alaninal]
Ki: 0.000005 mM for benzyloxycarbonyl-Leu-Phe-L-(N,N-dimethyl-glutaminyl); 0.000005 mM for benzyloxycarbonyl-Leu-Phe-L-[methional sulfoxide]; 0.000005 mM for benzyloxycarbonyl-Leu-Phe-L-[N-(isoxazole-5-carbonyl)aminoalaninal]; 0.000006 mM for benzyloxycarbonyl-Leu-Phe-L-(N-acetylamino-alaninal); 0.000007 mM for benzyloxycarbonyl-Leu-Phe-L-(N-propinylamino-alaninal); 0.00001 mM for benzyloxycarbonyl-Leu-Phe-L-[N-(N,N-dimethylcarbamoyl)amino-alaninal]; 0.000012 mM for benzyloxycarbonyl-Leu-Phe-L-(N-benzoylamino-alaninal); 0.000018 mM for benzyloxycarbonyl-Leu-Phe-L-(N-isobutyrylamino-alaninal); 0.00004 mM for benzyloxycarbonyl-Leu-Phe-(glutaminol); 0.000052 mM for benzyloxycarbonyl-Leu-Phe-L-[N-(2-pyrrolidinone)-alaninal]; 0.000066 mM for benzyloxycarbonyl-Leu-Phe-L-(N-butyloxycarbonylamino-alaninal); 0.000073 mM for benzyloxycarbonyl-Leu-Phe-L-(N-formylamino-alaninal); 0.000132 mM for benzyloxycarbonyl-Leu-Phe-L-(N-carbomethoxyamino-alaninal); 0.000146 mM for benzyloxycarbonyl-Leu-Phe-L-[(N-trifluoroacetyl)amino-alaninal]; 0.00019 mM for benzyloxycarbonyl-Leu-Phe-L-(cyanomethyl-alaninal); 0.000469 mM for benzyloxycarbonyl-Leu-Phe-[N-(Me)Ac-amino-alaninal]; 0.00064 mM for benzyloxycarbonyl-Leu-Phe-[(N-methylsulfonyl)amino-alaninal]; 0.0036 mM for benzyloxycarbonyl-Leu-Phe-L-glutaminal-hemiaminal
Crystal structure: high-resolution cocrystal structures for the inhibitors bound to the enzyme benzyloxycarbonyl-Leu-Phe-(N,N-dimethyl-glutaminyl), benzyloxycarbonyl-Leu-Phe-[methional sulfoxide] or benzyloxycarbonyl-Leu-Phe-(N-acetyl-aminoalaninal)

Gosert, R.; Dollenmaier, G.; Weitz, M. Identification of active-site residues in protease 3C of hepatitis A virus by site-directed mutagenesis (1997), J. Virol., 71, 3062-3068.
Organisms: Hepatovirus A
Variants: C172G (mutation results in complete loss of virus-specific proteolytic cascade); C172S (mutation results in complete loss of virus-specific proteolytic cascade); D98N (mutation results in only slightly delayed processing); D98N/V47G (mutation results in a pronounced loss of processing); H44Y (mutation results in complete loss of virus-specific proteolytic cascade)

Hata, S.; Sato, T.; Sorimachi, H.; Ishiura, S.; Suzuki, K. A simple purification and fluorescent assay method of the poliovirus 3C protease searching for specific inhibitors (2000), J. Virol. Methods, 84, 117-126.
Organisms: Enterovirus C
Natural substrates and products: poliovirus polyprotein + H2O -> hydrolyzed poliovirus polyprotein (the polyprotein is cleaved into mature proteins predominantly by the viral 3C protease)
Substrates and products: 7-methoxycoumarin-4-yl-MEALFQGPLQY-2,4-dinitrophenyl amide + H2O -> ?
Inhibitors (-): 2,2'-dipyridyl disulfide (0.4 mM, complete inhibition); Aprotinin (0.1 mM, 64% inhibition); calpastatin (0.8 mM, 30% inhibition); chymostatin (0.1 mM, 54% inhibition); iodoacetic acid (0.4 mM, complete inhibition); PMSF (1.7 mM, 32% inhibition); TLCK (0.2 mM, 51% inhibition); Zn2+ (2.0 mM ZnCl2, complete inhibition)
Subunits: x * 24000, SDS-PAGE
Molecular weight: 24000 Da (x * 24000, SDS-PAGE)
Cloning: a cDNA fragment containing the 3C protease coding region is inserted into pET22b vector and expressed in Escherichia coli

Belsham, G.J.; McInerney, G.M.; Ross-Smith, N. Foot-and-mouth disease virus 3C protease induces cleavage of translation initiation factors eIF4A and eIF4G within infected cells (2000), J. Virol., 74, 272-280.
Organisms: Foot-and-mouth disease virus
Natural substrates and products: the enzyme induces cleavage of translation initiation factors eIF4A and eIF4G within infected cells

Birtley, J.R.; Curry, S. Crystallization of foot-and-mouth disease virus 3C protease: surface mutagenesis and a novel crystal-optimization strategy (2005), Acta Crystallogr. Sect. D, 61, 646-650.
Organisms: Foot-and-mouth disease virus
Variants: A133S (processed enzyme, polydispersity of 35%); A133S/C142S (processed enzyme, polydispersity of 29%); C142S (processed enzyme, polydispersity of 25%); C95K (processed enzyme, polydispersity of 37%); C95K/C142S (processed enzyme, polydispersity of 11%); F70S (incorrect processed enzyme); I55D (insoluble enzyme); I55N/M56T (incorrect processed enzyme); L82D (processed enzyme, polydispersity of 55%); L82D/C142S (partially processed enzyme, polydispersity of 33%); M81N (processed enzyme, polydispersity of 33%); M81N/C142S (processed enzyme, polydispersity of 19%); P114S/V115D (unprocessed enzyme); V124S (processed enzyme, polydispersity of 47%); V124S/C142S (processed enzyme, polydispersity of 29%); V140S (processed enzyme)
Molecular weight: 23000 Da; 25000 Da
Crystal structure: sitting drop vapour diffusion, iterative crystal-screening strategy, at 1.9 A resolution
Cloning: expression in Escherichia coli BL21 (DE3) pLysS
Application: medicine (foot-and mouth disease virus 3Cpro plays a vital role in virus replication, the enzyme is an attractive target for antiviral drugs)
Names used: 3C protease; 3Cpro

Binford, S.L.; Maldonado, F.; Brothers, M.A.; Weady, P.T.; Zalman, L.S.; Meador, J.W.; Matthews, D.A.; Patick, A.K. Conservation of amino acids in human rhinovirus 3C protease correlates with broad-spectrum antiviral activity of rupintrivir, a novel human rhinovirus 3C protease inhibitor (2005), Antimicrob. Agents Chemother., 49, 619-626.
Organisms: enterovirus, enterovirus CVB2, Human rhinovirus sp.
Protein: and strains CVB5, EV6, and EV9 [enterovirus, enterovirus CVB2]; 23 clinical isolates [Human rhinovirus sp.]
Inhibitors (-): rupintrivir (irreversible inhibitor of human enterovirus strains (4 of 4)) [enterovirus]; rupintrivir (potent in vitro activity against 23 clinical isolates tested in H1-HeLa cell protection assays) [Human rhinovirus sp.]
Application: medicine (conservation of critical amino acid residues in 3C protease and the potent, broad-spectrum activity of rupintrivir highlight the advantage of 3C protease as an antiviral target) [enterovirus, Human rhinovirus sp.]
Names used: 3C protease [enterovirus, Human rhinovirus sp.]

Bergmann, E.M. Hepatitis A virus picornain 3C (2004), Handbook of proteolytic enzymes(Barrett,A. J. ,Rawlings,N. D. ,Woessner,J. F. ,eds. )Academic Press, 2, 1373-1376.
Organisms: Hepatovirus A
Substrates and products: acetyl-Glu-Leu-Arg-Thr-Gln-Ser-Phe-Ser-NH2 + H2O -> ?
Inhibitors (-): beta-lactones; iodoacetamide; N-Methylmaleimide; peptide-mimetic monofluoromethyl ketones; Tos-Phe-CH2-Cl; vinyl sulfones
Localisation: membrane
Subunits: monomer
Molecular weight: 24090 Da
pH optimum: 7-8.5
Cloning: expression in bacteria, cell-free transcription-translation systems and eukaryotic cells
Names used: 3C proteinase

Birtley, J.R.; Knox, S.R.; Jaulent, A.M.; Brick, P.; Leatherbarrow, R.J.; Curry, S. Crystal structure of foot-and-mouth disease virus 3C protease. New insights into catalytic mechanism and cleavage specificity (2005), J. Biol. Chem., 280, 11520-11527.
Organisms: Foot-and-mouth disease virus, Foot-and-mouth disease virus A10_61
Substrates and products: Foot-and-mouth disease virus polyprotein + H2O -> ? (3Cpro is only weakly selective for Gln over Glu, most susceptible peptides correspond to the VP1/2A and 2B/2C junctions, which were completely cleaved within 6 hours, whereas peptides corresponding to the VP2/VP3, 2C/3A, 3A/3B1, 3B1/3B2 and 3B2/3B3 junctions were uncleaved after 24 hours incubation) [Foot-and-mouth disease virus, Foot-and-mouth disease virus A10_61]
Variants: C142S (enhanced solubility) [Foot-and-mouth disease virus]; C163A (elimination of the activity of the active site nucleophile) [Foot-and-mouth disease virus]; C95K (enhanced solubility) [Foot-and-mouth disease virus]
Crystal structure: sitting drop vapour diffusion, at 1.9 A resolution [Foot-and-mouth disease virus]
Cloning: expression in Escherichia coli BL21 (DE3) pLysS from a pET-28 vector modified to add a thrombin-cleavable N-terminal polyhistidine tag [Foot-and-mouth disease virus]
Purification: on TALON resin and by gel filtration on a Hi Load 16/60 Superdex 75 column [Foot-and-mouth disease virus]
Application: medicine (3Cpro as an attractive target for antiviral drugs) [Foot-and-mouth disease virus]
Names used: 3C protease [Foot-and-mouth disease virus]; 3Cpro [Foot-and-mouth disease virus]

Shih, S.R.; Chiang, C.; Chen, T.C.; Wu, C.N.; Hsu, J.T.; Lee, J.C.; Hwang, M.J.; Li, M.L.; Chen, G.W.; Ho, M.S. Mutations at KFRDI and VGK domains of enterovirus 71 3C protease affect its RNA binding and proteolytic activities (2004), J. Biomed. Sci., 11, 239-248.
Organisms: enterovirus
Protein: enterovirus 71, TW2231/98
Substrates and products: 3Cpro possess RNA-binding activity, the regions responsible for RNA binding are KFRDI (positions 82-86) and VGK (positions 154-156); polypeptide translated from plasmid DNA T7-delta3A-3B-3Cmut-delta3D -> delta3A-3B-3Cmut + 3Cmut-delta3D + 3B-3Cmut-delta3D
Variants: C147S (no proteolytic activity in vivo and in vitro); D85N (possesses proteolytic activity equal to that of wild type); G155A (markedly reduced RNA binding activity); H40D (no proteolytic activity in vivo and in vitro); I86A (no proteolytic activity); K156Q (markedly reduced RNA binding activity); K82Q (possesses proteolytic activity equal to that of wild type); R84K (possesses proteolytic activity equal to that of wild type); R84Q (possesses proteolytic activity equal to that of wild type); V154S (markedly reduced RNA binding activity, possesses proteolytic activity equal to that of wild type); V154T (still binds to viral RNA though with lower efficiency than the wild type, possesses proteolytic activity equal to that of wild type)
Cloning: into pET-23a and expressed in Escherichia coli BL21 (DE3 pLysS)
Application: drug development (3Cpro as the molecular target to develop anti enterovirus 71 agents)
Names used: 3C protease; 3Cpro

Steindl, T.; Laggner, C.; Langer, T. Human rhinovirus 3C protease: generation of pharmacophore models for peptidic and nonpeptidic inhibitors and their application in virtual screening (2005), J. Chem. Inf. Model., 45, 716-724.
Organisms: Human rhinovirus sp.
Inhibitors (-): inhibitors possess an electophilic moiety, often a Michael acceptor function, which covalently binds to a cysteine in the active site of the enzyme, key step for virus inactivation
Application: drug development (three-dimensional pharmacophore models for peptidic and small organic nonpeptidic inhibitors of the human rhinovirus 3C protease, structure-based and ligand-based approach, using the software package Catalyst)
Names used: 3C protease

Strong, R.; Belsham, G.J. Sequential modification of translation initiation factor eIF4GI by two different foot-and-mouth disease virus proteases within infected baby hamster kidney cells: identification of the 3Cpro cleavage site (2004), J. Gen. Virol., 85, 2953-2962.
Organisms: Foot-and-mouth disease virus
Substrates and products: eIF4GI + H2O -> ? (cleavage in baby hamster kidney cells and 3T3 cells, cleavage can occur either on the full-length protein or on the primary cleavage product that is generated by Lpro, human and green monkey eIF4GI is resistant to the action of 3Cpro, a single amino acid substitution renders human eIF4GI sensitive to 3Cpro)
Variants: P713T (the human eIF4GI mutant is cleaved efficiently by 3Cpro)
Cloning: expression in baby hamster kidney cells and human A293 cells
Names used: 3C protease; 3Cpro

Amineva, S.P.; Aminev, A.G.; Palmenberg, A.C.; Gern, J.E. Rhinovirus 3C protease precursors 3CD and 3CD' localize to the nuclei of infected cells (2004), J. Gen. Virol., 85, 2969-2979.
Organisms: Human rhinovirus sp.
Protein: HRV-16
Substrates and products: human rhinovirus polyprotein + H2O -> 1AB/1C/1D/2C/delta3CD; transcription factor OCT-1 + H2O -> ? (cleaved by 3Cpro, precursor 3CD and mutant 3CD delta371)
Localisation: cytoplasm (mature 3Cpro and precursor 3CD detected 2-4 hours post-infection of HeLa cells); in the perinuclear membrane; nucleus (mature 3Cpro and precursor 3CD detected 2-4 hours post-infection of HeLa cells)
Variants: 3CD delta371 with deletion of 371 aa at the carboxyl terminus of 3D
Cloning: cloned into cDNA and expressed in Escherichia coli BL21 (DE3) pLysS, transfection of HeLa cells; expressed in HeLa cells
Purification: recombinant protein purified to 90% homogeneity
Names used: 3C protease; 3Cpro

Yin, J.; Bergmann, E.M.; Cherney, M.M.; Lall, M.S.; Jain, R.P.; Vederas, J.C.; James, M.N. Dual modes of modification of hepatitis A virus 3C protease by a serine-derived beta-lactone: selective crystallization and formation of a functional catalytic triad in the active site (2005), J. Mol. Biol., 354, 854-871.
Organisms: Hepatovirus A
Substrates and products: Dabcyl-GLRTQSFS-EDANS + H2O -> ? (fluorogenic substrate, hydrolysis at the glutamine residue)
Inhibitors (-): 13C-labeled beta-lactone; N-Cbz-L-serine beta-lactone (irreversible inhibitor, associated with His 102 of the enzyme); N-iodoacetyl-Val-Phe-amide (irreversible inhibitor, alkylates the active site cysteine 172)
Variants: C24S (intact active site Cys172, displays the same catalytic properties as the wild-type enzyme)
Crystal structure: hanging drop vapor diffusion method at room temperature, to 1.5 A resolution
Application: medicine (attractive target for antiviral drugs)
Names used: 3C protease

Banerjee, R.; Weidman, M.K.; Echeverri, A.; Kundu, P.; Dasgupta, A. Regulation of poliovirus 3C protease by the 2C polypeptide (2004), J. Virol., 78, 9243-9256.
Organisms: Enterovirus C
Substrates and products: in vitro-translated (35S)methionine-labeled transcription factor cyclic AMP-responsive element binding protein + H2O -> ?; RNA polymerase I factor SL-1 + H2O -> ?; TATA-binding protein + H2O -> ?; viral 3CD protein + H2O -> ?
Inhibitors (-): not inhibited by the viral RNA polymerase 3Dpol; poliovirus-encoded nonstructural polypeptide 2B (low but detectable activity); poliovirus-encoded nonstructural polypeptide 2BC (efficiently blocks 3Cpro activity); poliovirus-encoded nonstructural polypeptide 2C (efficiently blocks 3Cpro activity, inhibits 3Cpro-catalyzed cleavage of cellular transcription factors at Q-G sites in vitro)
Variants: 2C deletion mutants affect its ability to inhibit 3Cpro
Cloning: into pQE30 and expressed in Escherichia coli M15 pREP4 strain
Purification: to near homogeneity
Application: medicine (poliovirus-encoded nonstructural polypeptide 2C can negatively regulate the viral protease 3Cpro-mediated cleavage of transcription factor cyclic AMP-responsive element binding protein in vitro)
Names used: 3C protease; 3Cpro

Kuyumcu-Martinez, N.M.; Van Eden, M.E.; Younan, P.; Lloyd, R.E. Cleavage of poly(A)-binding protein by poliovirus 3C protease inhibits host cell translation: a novel mechanism for host translation shutoff (2004), Mol. Cell. Biol., 24, 1779-1790.
Organisms: Enterovirus C
Substrates and products: Poly(A)-binding protein + H2O <=> ? (3Cpro removes the C-terminal domain that interacts with several translation factors, in HeLa cells 3Cpro inhibits translation of endogenous mRNAs and reporter RNA, 3Cpro-mediated translation inhibition can be restored by the addition of exogenous poly(A)-binding protein)
Variants: Q537E (cleavage-resistant mutant of poly(A)-binding protein)
Cloning: expressed in HeLa cells; expression in BLR pLys DE3
Application: medicine (enteroviruses use a dual strategy for host translation shutoff, requiring cleavage of poly(A)-binding protein by 3Cpro and of translation iniation factor 4GI by 2Apro, inhibition of endogenous mRNA translation by 3Cpro in HeLa cells is independent of translation iniation factor 4GI or translation iniation factor 4GI cleavage)
Names used: 3C protease; 3Cpro

Hedhammar, M.; Jung, H.R.; Hober, S. Enzymatic cleavage of fusion proteins using immobilised protease 3C (2006), Protein Expr. Purif., 47, 422-426.
Organisms: coxsackievirus
Substrates and products: cleavage of purified fusion proteins by immobilised protease
Storage: 4°C, 2 months
Cloning: expression in Escherichia coli 21 (DE3)
Names used: protease 3C

Ohlenschlaeger, O.; Wohnert, J.; Bucci, E.; Seitz, S.; Hafner, S.; Ramachandran, R.; Zell, R.; Goerlach, M. The structure of the stemloop D subdomain of coxsackievirus B3 cloverleaf RNA and its interaction with the proteinase 3C (2004), Structure, 12, 237-248.
Organisms: coxsackievirus, coxsackievirus CVB3
Protein: CVB3 [coxsackievirus, coxsackievirus CVB3]
Cloning: overexpressed [coxsackievirus]
Application: stemloop D of the 5' cloverleaf RNA is the cognate ligand of the coxsackievirus B3 3C proteinase, both are indispensable components of the viral replication initiation complex, NMR spectroscopy of the stemloop D structure, 3Cpro recognizes a structural motif instead of a specific sequence [coxsackievirus]
Names used: 3C proteinase [coxsackievirus]; 3Cpro [coxsackievirus]

Lee, J.C.; Shih, S.R.; Chang, T.Y.; Tseng, H.Y.; Shih, Y.F.; Yen, K.J.; Chen, W.C.; Shie, J.J.; Fang, J.M.; Liang, P.H.; Chao, Y.S.; Hsu, J.T. A mammalian cell-based reverse two-hybrid system for functional analysis of 3C viral protease of human enterovirus 71 (2008), Anal. Biochem., 375, 115-123.
Organisms: Enterovirus A71
Variants: H40G (inactive enzyme)
Cloning: expressed in Escherichia coli
Purification: nickel-chelating column chromatography
Names used: 3C protease

Chau, D.H.; Yuan, J.; Zhang, H.; Cheung, P.; Lim, T.; Liu, Z.; Sall, A.; Yang, D. Coxsackievirus B3 proteases 2A and 3C induce apoptotic cell death through mitochondrial injury and cleavage of eIF4GI but not DAP5/p97/NAT1 (2007), Apoptosis, 12, 513-524.
Organisms: Coxsackievirus B3
Substrates and products: Bid protein + H2O -> ?; cAMP-regulated response element binding protein + H2O -> ?; eukaryotic translation initiation factor 4Gl + H2O -> ?; does not cleave death-associated protein 5; picornavirus polyprotein + H2O -> hydrolyzed picornavirus polyprotein; poly-(ADP-ribose) polymerase + H2O -> ?; pro-caspase 3 + H2O -> caspase 3 + ?
Cloning: expressed in HeLa cells
Names used: 3C protease; 3Cpro

Lee, E.S.; Lee, W.G.; Yun, S.H.; Rho, S.H.; Im, I.; Yang, S.T.; Sellamuthu, S.; Lee, Y.J.; Kwon, S.J.; Park, O.K.; Jeon, E.S.; Park, W.J.; Kim, Y.C. Development of potent inhibitors of the coxsackievirus 3C protease (2007), Biochem. Biophys. Res. Commun., 358, 7-11.
Organisms: Coxsackievirus B3
Substrates and products: TTLEALFQGPPVY + H2O -> ?
Cloning: expressed in Escherichia coli BL21(DE3) cells
Names used: 3C protease; 3CP

Gouvea, I.E.; Judice, W.A.; Cezari, M.H.; Juliano, M.A.; Juhasz, T.; Szeltner, Z.; Polgar, L.; Juliano, L. Kosmotropic salt activation and substrate specificity of poliovirus protease 3C (2006), Biochemistry, 45, 12083-12089.
Organisms: Enterovirus C
Substrates and products: 2-aminobenzoyl-AALFQGPLQ-EDDnp + H2O -> 2-aminobenzoyl-AALFQ + GPLQ-EDDnp; 2-aminobenzoyl-EAAFQGPLQ-EDDnp + H2O -> 2-aminobenzoyl-EAAFQ + GPLQ-EDDnp; 2-aminobenzoyl-EALAQGPLQ-EDDnp + H2O -> 2-aminobenzoyl-EALAQ + GPLQ-EDDnp; 2-aminobenzoyl-EALFQAPLQ-EDDnp + H2O -> 2-aminobenzoyl-EALFQ + APLQ-EDDnp; 2-aminobenzoyl-EALFQGALQ-EDDnp + H2O -> 2-aminobenzoyl-EALFQ + GALQ-EDDnp; 2-aminobenzoyl-EALFQGPAQ-EDDnp + H2O -> 2-aminobenzoyl-EALFQ + GPAQ-EDDnp; 2-aminobenzoyl-EALFQGPLQ-EDDnp + H2O -> 2-aminobenzoyl-EALFQ + GPLQ-EDDnp; does not hydrolyze 4-aminobenzyl-EALFAGPLQED-2,4-dinitrophenol, 4-aminobenzyl-EALFEGPLQED-2,4-dinitrophenol, 4-aminobenzyl-EALFRGPLQED-2,4-dinitrophenol, 4-aminobenzyl-EALFHGPLQED-2,4-dinitrophenol, 4-aminobenzyl-EALFNGPLQED-2,4-dinitrophenol, and 4-aminobenzyl-EALFYGPLQED-2,4-dinitrophenol
Metals and ions: Cl- (activates); HPO42- (activates); SO42- (activates)
Activators (+): acetate (activates); D2O; Sodium citrate (the peptidase activity of picornain-3C is 100fold higher in the presence of 1.5 M sodium citrate)
KM: 0.014 mM for 2-aminobenzoyl-EALFQGPLQ-EDDnp (in 50 mM Tris-HCl, at pH 8.0, in the absence of sodium citrate); 0.016 mM for 2-aminobenzoyl-EALFQGPLQ-EDDnp (in 50 mM Tris-HCl, at pH 8.0, in the presence of 1 M sodium citrate); 0.0179 mM for 2-aminobenzoyl-EALFQGPLQ-EDDnp (in D2O, in the absence of sodium citrate); 0.0182 mM for 2-aminobenzoyl-AALFQGPLQ-EDDnp (in 50 mM Tris-HCl, at pH 8.0, in the absence of sodium citrate); 0.0185 mM for 2-aminobenzoyl-EALFQGPAQ-EDDnp (in 50 mM Tris-HCl, at pH 8.0, in the absence of sodium citrate); 0.02 mM for 2-aminobenzoyl-AALFQGPLQ-EDDnp (in 50 mM Tris-HCl, at pH 8.0, in the presence of 1 M sodium citrate); 0.0203 mM for 2-aminobenzoyl-EALFQGPLQ-EDDnp (in D2O, in the presence of 1 M sodium citrate); 0.0213 mM for 2-aminobenzoyl-EALFQGPAQ-EDDnp (in 50 mM Tris-HCl, at pH 8.0, in the presence of 1 M sodium citrate); 0.0264 mM for 2-aminobenzoyl-EAAFQGPLQ-EDDnp (in 50 mM Tris-HCl, at pH 8.0, in the presence of 1 M sodium citrate); 0.0349 mM for 2-aminobenzoyl-EAAFQGPLQ-EDDnp (in 50 mM Tris-HCl, at pH 8.0, in the absence of sodium citrate); 0.0393 mM for 2-aminobenzoyl-EALFQAPLQ-EDDnp (in 50 mM Tris-HCl, at pH 8.0, in the presence of 1 M sodium citrate); 0.0413 mM for 2-aminobenzoyl-EALAQGPLQ-EDDnp (in 50 mM Tris-HCl, at pH 8.0, in the absence of sodium citrate); 0.0435 mM for 2-aminobenzoyl-EALAQGPLQ-EDDnp (in 50 mM Tris-HCl, at pH 8.0, in the presence of 1 M sodium citrate); 0.0533 mM for 2-aminobenzoyl-EALFQGALQ-EDDnp (in 50 mM Tris-HCl, at pH 8.0, in the presence of 1 M sodium citrate)
kcat: 0.01 s-1 for 2-aminobenzoyl-EALAQGPLQ-EDDnp (in 50 mM Tris-HCl, at pH 8.0, in the absence of sodium citrate); 0.01 s-1 for 2-aminobenzoyl-AALFQGPLQ-EDDnp (in 50 mM Tris-HCl, at pH 8.0, in the absence of sodium citrate); 0.03 s-1 for 2-aminobenzoyl-EALFQGPLQ-EDDnp (in 50 mM Tris-HCl, at pH 8.0, in the absence of sodium citrate); 0.03 s-1 for 2-aminobenzoyl-EALFQGPAQ-EDDnp (in 50 mM Tris-HCl, at pH 8.0, in the absence of sodium citrate); 0.06 s-1 for 2-aminobenzoyl-EALFQGPLQ-EDDnp (in D2O, in the absence of sodium citrate); 0.08 s-1 for 2-aminobenzoyl-EAAFQGPLQ-EDDnp (in 50 mM Tris-HCl, at pH 8.0, in the absence of sodium citrate); 0.28 s-1 for 2-aminobenzoyl-EALFQGALQ-EDDnp (in 50 mM Tris-HCl, at pH 8.0, in the presence of 1 M sodium citrate); 0.34 s-1 for 2-aminobenzoyl-EALFQAPLQ-EDDnp (in 50 mM Tris-HCl, at pH 8.0, in the presence of 1 M sodium citrate); 0.66 s-1 for 2-aminobenzoyl-EALAQGPLQ-EDDnp (in 50 mM Tris-HCl, at pH 8.0, in the presence of 1 M sodium citrate); 0.87 s-1 for 2-aminobenzoyl-EALFQGPLQ-EDDnp (in 50 mM Tris-HCl, at pH 8.0, in the presence of 1 M sodium citrate); 0.96 s-1 for 2-aminobenzoyl-AALFQGPLQ-EDDnp (in 50 mM Tris-HCl, at pH 8.0, in the presence of 1 M sodium citrate); 2.02 s-1 for 2-aminobenzoyl-EALFQGPLQ-EDDnp (in D2O, in the presence of 1 M sodium citrate); 2.72 s-1 for 2-aminobenzoyl-EALFQGPAQ-EDDnp (in 50 mM Tris-HCl, at pH 8.0, in the presence of 1 M sodium citrate); 3.34 s-1 for 2-aminobenzoyl-EAAFQGPLQ-EDDnp (in 50 mM Tris-HCl, at pH 8.0, in the presence of 1 M sodium citrate)
Molecular weight: 20000 Da (in the presence of sodium citrate, gel filtration); 22400 Da (in the absence of sodium citrate, gel filtration)
Temperature range: 10-25 °C
Cloning: expressed in Escherichia coli BL21 (DE3) pLysS cells
Purification: Resource-Q column chromatography and a Superdex-75 gel filtration
Names used: picornain-3C